BDNF-TrkB signaling
Homo sapiens pathway, WikiPathways WP3676
Classified as: signaling pathway; neuron; brain-derived neurotrophic factor signaling pathway

Brain-derived neurotrophic factor (BDNF) is an important neurotrophin for the regulation of synaptic activity. BDNF-TrkB signaling, TrkB being the receptor of BDNF, is involved in transcription, translation, and trafficking of proteins in the various stages of synaptic development and evidence indicates that it also plays a significant role in synaptic plasticity, the ability of synapses to strengthen or weaken over time. Synaptic plasticity has been associated with learning and memory development. These functions are carried out through three pathways: mitogen-activated protein kinase (MAPK), phospholipase CG (PLC/PLCG), and phosphatidylinositol 3-kinase (PI3K). Pi3K and MAPK have crucial roles in the protein translation and transport caused by synaptic activity. PLCG regulates intracellular levels of Ca²⁺, which drives gene transcription through cyclic AMP. Evidence strongly indicates that abnormal levels of BDNF leads to significant developmental and neurodegenerative diseases by disrupting neural development and function. An understanding of how the BDNF-TrkB pathway regulates synaptic activity and plasticity is essential to an understanding of how we can effectively treat genetic disruptions of this pathway that lead to terrible neurodevelopmental diseases.

Proteins on this pathway have targeted assays available via the CPTAC Assay Portal.

Interactions:
- PSD95 (DLG4) [endoplasmic reticulum] leads to PSD95 (DLG4) [golgi apparatus] (promoted by AKT (AKT1))
- PSD95 (DLG4) [golgi apparatus] + cAMP leads to PSD95 (DLG4):TrkB (NTRK2) complex (promoted by TrkB (NTRK2))
- PSD95 (DLG4):TrkB (NTRK2) complex leads to TrkB (NTRK2):NMDAR (GRIN1):PSD95 (DLG4) complex (dashed line)
- BDNF leads to TrkB (NTRK2) (dashed line)
- TrkB (NTRK2) leads to SHC (SHC1):SOS (SOS1):GRB2:GAB2:GAB1 complex
- TrkB (NTRK2) leads to PLCG (PLCG1)
- SHC (SHC1):SOS (SOS1):GRB2:GAB2:GAB1 complex leads to (NRAS, KRAS, HRAS)
- (NRAS, KRAS, HRAS) leads to BRAF
- (NRAS, KRAS, HRAS) leads to PI3K (PIK3CG)
- BRAF leads to MEK (MAP2K1)
- MEK (MAP2K1) leads to MAPK/Erk (MAPK1)
- MAPK/Erk (MAPK1) leads to Mnk1 (MKNK1)
- MAPK/Erk (MAPK1) leads to Rsk (RPS6KA1)
- Mnk1 (MKNK1) leads to 4E-BP1 (EIF4EBP1) (dashed line)
- 4E-BP1 (EIF4EBP1) -> (ARC, HOMER (HOMER1), CamMKIII (EEF2K), BDNF) (transcription/translation)
- Rsk (RPS6KA1) leads to CREB (CREB1)
- CREB (CREB1) -> (ARC, HOMER (HOMER1), CamMKIII (EEF2K), BDNF) (transcription/translation)
- PI3K (PIK3CG) leads to AKT (AKT1)
- AKT (AKT1) inhibits TSC1:TSC2 complex
- TSC1:TSC2 complex inhibits RHEB
- RHEB leads to MTOR
- MTOR leads to 4E-BP1 (EIF4EBP1)
- MTOR leads to p70S6 (RPS6KB1)
- PLCG (PLCG1) leads to DAG
- PLCG (PLCG1) leads to IP3
- DAG leads to PKC
- PKC leads to TRPC6:TRPC3 complex
- TRPC6:TRPC3 complex leads to Ca²⁺
- Ca²⁺ leads to BDNF (dashed line)
- Ca²⁺ leads to Adenyl cyclase (ADCY1)
- Adenyl cyclase (ADCY1) leads to cAMP
- cAMP leads to CREB (CREB1)
- IP3 leads to endoplasmic reticulum
- endoplasmic reticulum leads to Ca²⁺

Genes and proteins (33): EIF4EBP1, MAP2K1, DLG4, TSC1, CREB1, SHC1, SOS1, TRPC6, GRB2, NRAS, TSC2, BDNF, RHEB, PLCG1, RPS6KB1, ARC, GAB2, PIK3CG, AKT1, HOMER1, BRAF, MAPK1, EEF2K, RPS6KA1, MTOR, GAB1, MKNK1, TRPC3, NTRK2, ADCY1, GRIN1, KRAS, HRAS

Metabolites: DAG (Wikidata Q161466), cAMP (CHEBI:17489), Ca²⁺ (CHEBI:29108), IP3 (Chemspider 388562)

Diagram labels: Synapse; Golgi; (and transport of other synaptic proteins); Neuron
Notes on components:
- DAG: diacylglycerol
- IP3: Inositol 1, 4, 5- triphosphate
- PKC: protein kinase C
References:
- Yoshii A et al. (2010) Postsynaptic BDNF-TrkB signaling in synapse maturation, plasticity, and disease. Dev Neurobiol. PMID 20186705